L-selenocysteine (Saccharomyces cerevisiae): relations recorded in KEGG
These relations were computed from reaction records, so a cited paper may support only one of the underlying steps.

L-selenocysteine is used to produce L-selenocystathionine; succinic acid.
L-selenocysteine reacts with O-phosphorylhomoserine; O-succinyl-L-homoserine.